Regulator: HNRNPAB (heterogeneous nuclear ribonucleoprotein A/B)
Species: Homo sapiens
Database: CollecTRI2
Regulator class: candidate transcription cofactor
Content: signed links from curated resources and from text mining of abstracts (ExTRI2); counts in brackets are statements of an increase or a decrease

Activated targets (9):
- CTNNB1 (catenin beta 1): ExTRI2; PMID 34396427
- KDM2B (lysine demethylase 2B): ExTRI2; PMID 31317506
- WNT5A (Wnt family member 5A): ExTRI2; PMID 34396427
- SNAI1 (snail family transcriptional repressor 1): ExTRI2 (5 up, 0 down); PMID 24638979, 33717650
- NCAM2 (neural cell adhesion molecule 2): ExTRI2; PMID 37083330
- WNT3A (Wnt family member 3A): ExTRI2; PMID 34396427
- APOB (apolipoprotein B): ExTRI2 (2 up, 0 down); PMID 8999813
- EPS8 (EGFR pathway substrate 8, signaling adaptor): ExTRI2 (2 up, 0 down); PMID 30314980
- PTGS2 (prostaglandin-endoperoxide synthase 2): ExTRI2; PMID 19837676

Repressed targets (4):
- CDH1 (cadherin 1): ExTRI2; PMID 24638979
- CDK4 (cyclin dependent kinase 4): ExTRI2 (1 up, 1 down); PMID 36657708
- SMN2 (survival of motor neuron 2, centromeric): ExTRI2; PMID 16385450
- SPP1 (secreted phosphoprotein 1): ExTRI2 (0 up, 2 down); PMID 14722087, 28235901, 15358129

Targets with no sign in the literature, given a positive sign by the database's default rules (7):
- ARC (activity regulated cytoskeleton associated protein): ExTRI2; PMID 21471000
- BDNF (brain derived neurotrophic factor): ExTRI2; PMID 21471000
- FGFR2 (fibroblast growth factor receptor 2): ExTRI2; PMID 12692135
- HOXC8 (homeobox C8): ExTRI2; PMID 15776420
- MBP (myelin basic protein): ExTRI2; PMID 18480411, 19276667
- PRM2 (protamine 2): ExTRI2; PMID 24146628
- TP53 (tumor protein p53): ExTRI2; PMID 19035278
